# Sialic acid-binding Ig-like lectin 16 (gene SIGLEC16, UniProt A6NMB1, HMDBP14321); also called Siglec-16, Siglec-P16

Organism: Homo sapiens
Specific function: Putative adhesion molecule that mediates sialic-acid dependent binding to cells.
Domains: I-set (PF07679), V-set (PF07686)

## Gene Ontology
Biological process: positive regulation of defense response to bacterium; positive regulation of interleukin-6 production; cell adhesion; innate immune response
Cellular component: plasma membrane; integral to membrane
Molecular function: sialic acid binding; carbohydrate binding

## References
PMID 15489334, PMID 15057824, PMID 11986327, PMID 18629938